The ELMOD3 (ELMOD3) Family (TC 9.B.456)
=======================================

Transporter Classification Database family. Class 9: Incompletely Characterized Transport Systems; subclass 9.B: Putative transport proteins.

The ELMOD3 (ELMOD3) Family The ELMOD3 gene is implicated in causing autosomal recessive/dominant non-syndromic hearing loss in humans. Liu et al. 2023 generated a patient-derived iPSC line carrying ELMOD3 c.512A>G mutation, and the patient-derived iPSC line was corrected by CRISPR/Cas9 genome editing. Then the applied RNA sequencing profiling of the patient-derived iPSC line was compared with different controls, respectively (the healthy sibling-derived iPSCs and the CRISPR/Cas9 corrected iPSCs). Functional enrichment and PPI network analysis revealed that differentially expressed genes (DEGs) were enriched in the gene ontology, such as sensory epithelial development, intermediate filament cytoskeleton organization, and the regulation of ion transmembrane transport (Liu et al. 2023). The mechanism of action of ELMOD2 was not determined.